# OLIG3
Organism: Homo sapiens
Identifier: Q7RTU3
Protein name: Oligodendrocyte transcription factor 3

Regulation collected from pathway and interaction resources:
- Signalling regulators without a cited paper, each activates OLIG3: VRK3 [Wang]
- FOXP3 (Forkhead box protein P3) regulates transcription of OLIG3 [HTRIdb; PMID 20554955]
- Binding partners, no direction known: ARID5A [HuRI, IntAct; PMID 32296183]; MDFI [HuRI, IntAct; PMID 25416956, 32296183]; TLE5 [HuRI, InnateDB; PMID 25416956]; TRAF1 [HuRI, IntAct; PMID 25416956, 32296183]

Intercellular roles and location: intracellular